Relations of Homo sapiens NEDD8 in Comparative Toxicogenomics Database, through Pathway Commons
Pathway Commons computed the links between genes from records about chemicals. Many just mean that two genes share a chemical or a treatment in the cited papers.

NEDD8 has its expression controlled by INS [PMID 28628672].
NEDD8 has its state changed by AQP7 [PMID 11972053, 32406909]; AQP9 [PMID 11972053, 19341753, 32406909]; AS3MT [PMID 28537708, 32406909]; CTSL [PMID 23968587, 32406909]; GSTO1 [PMID 16930657, 32406909]; PNP [PMID 12928150, 19248796, 32406909]; SLCO1B1 [PMID 16479312, 32406909].
NEDD8 is affected by 3-isobutyl-1-methyl-7H-xanthine [PMID 28628672]; Arsenic Trioxide [PMID 19364129]; Benzo[ghi]perylene [PMID 35182551]; Bisphenol B [PMID 34186270]; CGP 52608 [PMID 28238834]; Selenium [PMID 19244175]; Vitamin E [PMID 19244175]; aflatoxin B1 [PMID 27153756]; all-trans-retinoic acid [PMID 23724009]; arsenite(3-) [PMID 32406909]; atrazine [PMID 22378314]; beryllium sulfate [PMID 16314022]; bisphenol A [PMID 21786754, 30903817]; bisphenol F [PMID 28628672]; cadmium atom [PMID 24376830]; chloropicrin [PMID 26352163]; cobalt dichloride [PMID 19376846]; copper(II) sulfate [PMID 19549813]; cyclosporin A [PMID 19770486, 25562108]; dexamethasone [PMID 28628672]; indometacin [PMID 28628672]; ivermectin [PMID 32959892]; quercetin [PMID 17292933]; sodium arsenite [PMID 28595984, 29361514, 34032870].
NEDD8 is in a complex with G3BP1; RORA.